MicroRNA lifecycle
Therapeutic microRNAs: Mechanisms, Delivery, and Clinical Translation in Oncology. Humberto Vélez-Slimani, et al. Int J Mol Sci. 2026 Mar;27(5). PMC12985084, F1

The microRNA lifecycle. Biogenesis: In the nucleus, RNA Pol II transcribes pri-miRNAs, which are cropped by the Drosha–DGCR8 microprocessor to pre-miRNAs and exported to the cytoplasm by Exportin-5/RanGTP. Dicer, with TRBP/PACT, cleaves pre-miRNAs into approximately 22-nt duplexes with 2-nt 3′ overhangs. Targeting: Argonaute loading (pre-RISC) selects the guide strand and discards the passenger (miRNA*). The AGO/miRISC then binds complementary sites primarily in 3′-UTRs, especially canonical seed sites (miRNA nt 2–8): 8mer, 7mer-m8, and 7mer-A1 (sites in CDS/5′-UTR can contribute context-dependently). Repression & Decay: Target binding recruits TNRC6/GW182, which engages the CCR4–NOT and PAN2–PAN3 deadenylases and the DCP1/2 decapping complex, coupling translational repression to deadenylation and mRNA decay. Modulators: isomiRs (processing variants), ADAR A → I editing, TDMD (target-directed miRNA degradation) via the ZSWIM8 E3 ligase (AGO ubiquitination → proteasome), and terminal uridylation by TUT4/7 that promotes DIS3L2-mediated 3′ → 5′ degradation refine targeting efficacy and miRNA stability. Solid arrows indicate the main pathway; dashed arrows indicate modulatory influences on targeting. AGO—Argonaute; miRISC—miRNA-induced silencing complex; UTR—untranslated region; CDS—coding sequence; TDMD—target-directed miRNA degradation; XPO5—Exportin-5. Created in BioRender. Vélez Slimani, H. (2025) https://BioRender.com/j7azj0w (accessed on 31 October 2025)

Text mining of the figure suggests these Homo sapiens genes: ADAR, PAN2, PAN3, DIS3L2, TUT4, TUT7
